NOD2 localization to the plasma membrane following palmitoylation by ZDHHC5 (Human)
Organism: Homo sapiens
Type: Gene Ontology causal activity model

Activities:
1. protein-cysteine S-palmitoyltransferase activity, enabled by ZDHHC5 [direct assay: PMID 31649195, PMID 34293401]
   input: NOD2 [PMID 31649195, PMID 34293401]
   occurs in: plasma membrane [PMID 31649195]
   part of: protein localization to plasma membrane [PMID 31649195, PMID 34293401]
   directly positively regulates (+) step 2 (NOD2 pattern recognition receptor activity) [direct assay: PMID 31649195, PMID 34293401]

2. pattern recognition receptor activity, enabled by NOD2 [direct assay: PMID 17355968]
   input: RIPK2 [PMID 17355968]
   occurs in: plasma membrane [PMID 17355968]
   part of: response to muramyl dipeptide (part of nucleotide-binding oligomerization domain containing 2 signaling pathway (part of defense response to bacterium)) [PMID 17355968]
   directly positively regulates (+) step 3 (XIAP ubiquitin protein ligase activity) [direct assay: PMID 17355968]

3. ubiquitin protein ligase activity, enabled by XIAP [direct assay: PMID 29452636]
   input: RIPK2 [PMID 29452636]
   occurs in: cytoplasm [PMID 15665297]
   part of: protein K63-linked ubiquitination (part of nucleotide-binding oligomerization domain containing 2 signaling pathway (part of defense response to bacterium)) [PMID 29452636]
   directly positively regulates (+) step 4 (RIPK2 signaling adaptor activity) [direct assay: PMID 29452636]

4. signaling adaptor activity, enabled by RIPK2 [direct assay: PMID 29452636]
   occurs in: plasma membrane [PMID 17355968]
   part of: nucleotide-binding oligomerization domain containing 2 signaling pathway (part of defense response to bacterium) [PMID 29452636]

Gene products: NOD2, RIPK2, XIAP, ZDHHC5